MNXR163918: reaction in the MetaNetX namespace

Reaction: 3-deoxy-D-manno-octulosonate (MNXM734869) = 3-deoxy-alpha-D-manno-oct-2-ulosonate (MNXM734870)
Mass and charge balanced.

The same reaction in each source database:
- MetaCyc RXN-18392: 2-dehydro-3-deoxy-D-octonate <=> 3-deoxy-alpha-D-manno-2-octulosonate
